Reaction: H(+) (MNXM1) + alpha-NADPH (MNXM728806) + O2 (MNXM735438) = NADP(+) (MNXM5) + H2O2 (MNXM732620)
Mass and charge balanced.
Compounds:
- H(+) (MNXM1; mnx:PROTON), H, charge 1, SMILES [H+]
- alpha-NADPH (MNXM728806; chebi:77177), C21H26N7O17P3, charge -4, SMILES NC(=O)C1=CN([C@H]2O[C@H](COP(=O)([O-])OP(=O)([O-])OC[C@H]3O[C@@H](N4C=NC5=C4N=CN=C5N)[C@H](OP(=O)([O-])[O-])[C@@H]3O)[C@@H](O)[C@H]2O)C=CC1
- O2 (MNXM735438; chebi:15379), O2, charge 0, SMILES O=O
- NADP(+) (MNXM5; chebi:58349), C21H25N7O17P3, charge -3, SMILES NC(=O)C1=CC=C[N+]([C@@H]2O[C@H](COP(=O)([O-])OP(=O)([O-])OC[C@H]3O[C@@H](N4C=NC5=C4N=CN=C5N)[C@H](OP(=O)([O-])[O-])[C@@H]3O)[C@@H](O)[C@H]2O)=C1
- H2O2 (MNXM732620; chebi:16240), H2O2, charge 0, SMILES [H]OO[H]

The same reaction in each source database:
- KEGG: alpha-NADPH + H+ + Oxygen <=> NADP+ + Hydrogen peroxide
- ModelSEED: O2 + H+ + alpha-NADPH = NADP + H2O2

Names: NADPH:oxygen oxidoreductase (H2O2-forming, epimerising); renalase
EC numbers: 1.6.3.5 (renalase)
Source identifiers: KEGG R10636, ModelSEED rxn40384
MetaNetX MNXR113960
